HOXA9 (homeobox A9)
Signalling relations curated in SPIKE. Organism: Homo sapiens.

Upstream: MIR126 inhibits (-) HOXA9 [Shen 2008, PMID 18474618]
Upstream: KMT2A activates (+) HOXA9 [Guenther 2005, PMID 15941828] [Park 2010, PMID 20677832]
Upstream: KMT2A regulates (effect not stated) HOXA9 by transcription regulation [Guenther 2005, PMID 15941828]
Interacts with: SMAD4 (IP) [PMID 11042172, 16189514]; PLSCR1 (IP) [PMID 16713569]; RBPMS (IP) [PMID 16189514, 16713569]; TRIP6 (IP) [PMID 16189514, 16713569]; PBX2 (IP) [PMID 16189514]; PBX1 [PMID 10082572]